TLK2
Organism: Homo sapiens
Identifier: Q86UE8
Protein name: Serine/threonine-protein kinase tousled-like 2

Regulation collected from pathway and interaction resources:
TLK1 (Serine/threonine-protein kinase tousled-like 1) acts on TLK2 [HINT, HPRD, PhosphoPoint; PMID 32707033, 33323470, 33961781, 35271311, 36950384, 10523312]
CHEK1 (Serine/threonine-protein kinase Chk1) inhibits TLK2 [PhosphoSite, SIGNOR, SPIKE, iPTMnet; PMID 12955071, 12660173, 20068082]
AR (Androgen receptor) regulates transcription of TLK2 [HTRIdb; PMID 20610535]
Phosphorylation at Ser664 by CHEK1 [PhosphoSite]
Phosphorylation at Ser686 by CHEK1 [PhosphoSite]
Phosphorylation at Ser750 by CHEK1 [SIGNOR; PMID 12955071]
Binding partners, no direction known: TLK2 [HINT, HPRD, HuRI; PMID 35136069, 10523312]

Intercellular roles and location: intracellular, receptor